MNXR149469: ent-Kaur-16-ene,NADPH:oxygen oxidoreductase (hydroxylating)

Reaction: ent-kaur-16-en-19-al (MNXM1364076) + NADP(+) (MNXM5) + 2 H2O (WATER) = ent-kaur-16-en-19-ol (MNXM1364078) + H(+) (MNXM1) + O2 (MNXM735438) + NADPH (MNXM738702)
Mass and charge balanced.
EC numbers: 1.14.13.78 (Transferred entry: 1.14.14.86)

The same reaction in each source database:
- ModelSEED rxn04166 (ent-Kaur-16-ene,NADPH:oxygen oxidoreductase (hydroxylating); R06292; ent-kaur-16-ene,NADPH:oxygen oxidoreductase (hydroxylating); ent-kaurene oxidase): NADPH + O2 + H+ + Kaurenol = 2 H2O + NADP + Kaurenal
- ModelSEED rxn24060 (ent-kaur-16-ene,NADPH:oxygen oxidoreductase (hydroxylating); RXN-5242.d; ent-Kaur-16-ene,NADPH:oxygen oxidoreductase (hydroxylating); ent-kaurene oxidase): NADPH + O2 + H+ + Kaurenol = 2 H2O + NADP + Kaurenal
